Organism: Prochlorococcus marinus (strain NATL1A)

Sub-pathway: LL-2,6-diaminopimelate from (S)-tetrahydrodipicolinate (aminotransferase route)
Step 1 of 1: LL-diaminopimelate aminotransferase, gene dapL (NATL1_19411), UniProt A2C4T7, EC 2.6.1.83
  (2S,6S)-2,6-diaminopimelate + 2-oxoglutarate = (S)-2,3,4,5-tetrahydrodipicolinate + L-glutamate + H2O + H(+) [RHEA:23988]
  Cofactors: pyridoxal 5'-phosphate
  Function: Involved in the synthesis of meso-diaminopimelate (m-DAP or DL-DAP), required for both lysine and peptidoglycan biosynthesis. Catalyzes the direct conversion of tetrahydrodipicolinate to LL-diaminopimelate.
  Evidence for the pathway: by sequence model

Sub-pathway: DL-2,6-diaminopimelate from LL-2,6-diaminopimelate
Step 1 of 1: Diaminopimelate epimerase, gene dapF (NATL1_09951), UniProt A2C243, EC 5.1.1.7
  (2S,6S)-2,6-diaminopimelate = meso-2,6-diaminopimelate [RHEA:15393]
  Location: Cytoplasm
  Evidence for the pathway: by sequence model

Pathway: L-lysine biosynthesis via DAP pathway (amino-acid biosynthesis) in Prochlorococcus marinus (strain NATL1A).
